Possible Homo sapiens genes, matched automatically to the figure's text: EGF, EGFR, SRC, RAF1, JAK2, STAT3, E2F1, YAP1, NLRP3, EGR1, MYD88, SOX2, SP1, GATA1, FGF2

Caption: nAChR-mediated signaling pathways that lead to lung cancer progression. Nicotine/α7nAChR mediates the proliferative effects through several pathways including PI3K/AKT, MEK/ERK, RAF1/Rb, and Sp1/GATA1 activation signaling in lung cancer cells. Cigarette smoking is associated with metastasis of lung cancer. Nicotine/α7nAChR can induce NSCLC cell migration and invasion via the MEK/ERK signaling pathway. NNK enhances lung cancer cell migration via activation of ERK or the Src-PKCiota-FAK signaling axis. Nicotine/α7nAChR can enhance the metastasis of lung cancer cells through activation of the YAP1-E2F1 signaling axis. Moreover, α7nAChR may facilitate lung cancer progression including angiogenesis via the PI3K/AKT or ERG1/FGF2 signaling pathways. α7nAChR-mediated signaling may be a potential target for attenuating the production of inflammatory cytokines in inflammatory cells. Nicotine/nAChR can promote lung cancer development via different signaling pathways. N: nicotine; NNK: 4-(methylnitrosamino)-1-(3-pyridyl)-1-butanone.
Paper: Nicotinic-nAChR signaling mediates drug resistance in lung cancer. Wan-Li Cheng, et al. J Cancer. 2020;11(5):1125-1140. PMC6959074, F2
Pathway figure: nAChR-mediated signaling pathways that lead to lung cancer progression
